Text mining of the figure suggests these Homo sapiens genes: SLC2A1, SLC16A1, MCAT, MCPH1, DECR1, ATP8A2, LDHA, LDHB, LDHC, SLC25A4, SLC25A6

Caption: Integration of metabolic pathways.Glucose is transported over a plasma membrane by a glucose transporter (GLUT) and is metabolized to pyruvate by glycolysis. Pyruvate is converted to acetyl-coenzyme A (acetyl-CoA) in the mitochondria, where it is oxidized to CO2 through the citric acid cycle; redox energy is conserved as reduced nicotinamide adenine dinucleotide (NADH). The mitochondrial respiratory chain couples oxidation of NADH and reduced flavin adenine dinucleotide (FADH2) to the formation of the electrochemical proton gradient across the inner mitochondrial membrane, which is used to generate adenosine-5’-triphosphate (ATP). ATP produced from oxidative phosphorylation is transported from the mitochondrial matrix to the cytoplasm by the adenine nucleotide translocator (ANT).Glucose may be stored as glycogen. Fatty acids and amino acids can also be bioenergetics precursors; however, glucose is considered to be the only metabolic substrate in the brain. Glucose can also be metabolized via the pentose phosphate pathway (PPP), a process that generates pentoses and that is the most important cytosolic source of reduced nicotinamide adenine dinucleotide phosphate (NADPH), a cofactor for biosynthetic reactions and the oxidation-reduction involved in protecting against the oxidative stress, e.g. for fatty acid biosynthesis or regeneration of reduced glutathione.During activation, the brain may transiently turn to aerobic glycolysis occurring in astrocytes, followed by the oxidation of lactate by neurons. Monocarboxylate transporters (MCTs) carry lactate or pyruvate across biological membranes; lactate dehydrogenase (LDH) catalyzes the interconversion of pyruvate and lactate with concomitant interconversion of NADH to oxidized nicotinamide adenine dinucleotide (NAD+).
Paper: Control mechanisms in mitochondrial oxidative phosphorylation. Jana Hroudová, et al. Neural Regen Res. 2013 Feb 5;8(4):363-375. PMC4107533, F1
Pathway figure: Integration of metabolic pathways.Glucose is transported over a plasma membrane by a glucose transporter (GLUT) and is metabolized to pyruvate by glycolysis
